# 2-Hydroxy-dATP
KEGG compound C19969
Also called: 2-Hydroxy-2'-deoxyadenosine 5'-triphosphate

Properties:
* Formula: C10H16N5O13P3
* Exact mass: 506.9957
* Mol weight: 507.18

Reactions:
* 2-Hydroxy-dATP + H2O <=> 2-Hydroxy-dAMP + Diphosphate (R09833, EC 3.6.1.56)

Cross-references:
* PubChem: 135626435
* PDB-CCD: 6U4[PDBj]
